Chorismate biosynthesis in Streptococcus pneumoniae (strain JJA)

Class: Metabolic intermediate biosynthesis

Sub-pathway: chorismate from D-erythrose 4-phosphate and phosphoenolpyruvate
Step 2 of 7: 3-dehydroquinate synthase, gene aroB (SPJ_1275), UniProt C1CEW4, EC 4.2.3.4
  7-phospho-2-dehydro-3-deoxy-D-arabino-heptonate = 3-dehydroquinate + phosphate [RHEA:21968]
  Cofactors: Co(2+), Zn(2+), NAD(+)
  Location: Cytoplasm
  Function: Catalyzes the conversion of 3-deoxy-D-arabino-heptulosonate 7-phosphate (DAHP) to dehydroquinate (DHQ).
  Evidence for the pathway: by sequence model
Step 3 of 7: 3-dehydroquinate dehydratase, gene aroD (SPJ_1277), UniProt C1CEW6, EC 4.2.1.10
  3-dehydroquinate = 3-dehydroshikimate + H2O [RHEA:21096]
  Function: Involved in the third step of the chorismate pathway, which leads to the biosynthesis of aromatic amino acids. Catalyzes the cis-dehydration of 3-dehydroquinate (DHQ) and introduces the first double bond of the aromatic ring to yield 3-dehydroshikimate.
  Evidence for the pathway: by sequence model
Step 4 of 7: Shikimate dehydrogenase (NADP(+)), gene aroE (SPJ_1276), UniProt C1CEW5, EC 1.1.1.25
  shikimate + NADP(+) = 3-dehydroshikimate + NADPH + H(+) [RHEA:17737]
  Function: Involved in the biosynthesis of the chorismate, which leads to the biosynthesis of aromatic amino acids. Catalyzes the reversible NADPH linked reduction of 3-dehydroshikimate (DHSA) to yield shikimate (SA).
  Evidence for the pathway: by sequence model
Step 6 of 7: 3-phosphoshikimate 1-carboxyvinyltransferase, gene aroA (SPJ_1271), UniProt C1CEW0, EC 2.5.1.19
  3-phosphoshikimate + phosphoenolpyruvate => 5-O-(1-carboxyvinyl)-3-phosphoshikimate + phosphate [RHEA:21256]
  Location: Cytoplasm
  Function: Catalyzes the transfer of the enolpyruvyl moiety of phosphoenolpyruvate (PEP) to the 5-hydroxyl of shikimate-3-phosphate (S3P) to produce enolpyruvyl shikimate-3-phosphate and inorganic phosphate.
  Evidence for the pathway: by sequence model
Step 7 of 7: Chorismate synthase, gene aroC (SPJ_1274), UniProt C1CEW3, EC 4.2.3.5
  5-O-(1-carboxyvinyl)-3-phosphoshikimate = chorismate + phosphate [RHEA:21020]
  Cofactors: FMNH2
  Function: Catalyzes the anti-1,4-elimination of the C-3 phosphate and the C-6 proR hydrogen from 5-enolpyruvylshikimate-3-phosphate (EPSP) to yield chorismate, which is the branch point compound that serves as the starting substrate for the three terminal pathways of aromatic amino acid biosynthesis. This reaction introduces a second double bond into the aromatic ring system.
  Evidence for the pathway: by sequence model
